Organism: Homo sapiens

Regulation collected from pathway and interaction resources:
- HSPB8 (Heat shock protein beta-8) acts on [this gene product] [PhosphoPoint, SPIKE; PMID 16225851, 17145710]
- Signalling regulators without a cited paper, each activates [this gene product]: MAPK14, MAPKAPK3 [KEGG]
- AR (Androgen receptor) regulates transcription of [this gene product] [HTRIdb; PMID 20610535]
- Binding partners, no direction known: ANP32A [HPRD, SPIKE; PMID 16169070, 16713569]; BBOX1 [HPRD, SPIKE; PMID 16169070]; HSPB2 [HINT, HPRD; PMID 10625651, 29969581]; LRIF1 [HPRD, SPIKE; PMID 16169070]; LSM14B [HPRD, SPIKE; PMID 16169070, 17145710]; MED31 [HPRD, SPIKE; PMID 16169070]; MED8 [HPRD, SPIKE; PMID 16169070]; MRPL38 [HPRD, SPIKE; PMID 16169070]; NSMF [HPRD, SPIKE; PMID 16169070, 16713569]; OLFML3 [HPRD, SPIKE; PMID 16169070]; RAMP3 [HPRD, SPIKE; PMID 16169070]; SETDB1 [HPRD, SPIKE; PMID 16169070]; UNC119 [HPRD, SPIKE; PMID 16169070]; ZZEF1 [HPRD, SPIKE; PMID 16169070]

Intercellular roles and location: intracellular

Target: HSPB3
Identifier: Q12988
Protein name: Heat shock protein beta-3